CSNK1G1
Type: protein
Organism: Homo sapiens
Identifier: Q9HCP0
Protein name: Casein kinase I isoform gamma-1

Curated causal relations that act on it:
AMER1 (APC membrane recruitment protein 1) up-regulates CSNK1G1 by binding.
  Evidence (PMID 21304492; Homo sapiens): Amer1 binds ck1gamma, recruits axin and gsk3beta to the plasma membrane and promotes complex formation between axin and lrp6.